EPHB1 (EPH receptor B1)
Signalling relations curated in SPIKE. Organism: Homo sapiens.

- Member of: RTKs (family)
- Interacts with: UBR7 (IP) [PMID 16713569]; GRB2 (Y2H) [PMID 8798570, 17145710]; GRB10 (Y2H) [PMID 8798570, 17145710]